# (GlcNAc)1 (LAra)1
KEGG glycan G08790

Properties
* Mass: 353.3
* Composition: (GlcNAc)1 (LAra)1

Cross-references
* CCSD
* GlyTouCan: G54746TO
* JCGGDB: JCGG-STR014259
